6,11-dihydro-5-thia-11-aza-benzo(a)-fluorene
Bos taurus, Comparative Toxicogenomics Database, MeSH C106248

6,11-dihydro-5-thia-11-aza-benzo(a)-fluorene results in decreased expression of mRNA:
- ICAM1 (PMID 18045545)
